Type: protein
Organism: Homo sapiens

Targets:
- [this protein] increases the expression of PLA2G7 by transcriptional regulation. PMID 22247257
- [this protein] represses the expression of NQO1 by transcriptional regulation. PMID 15385560

Regulator: NFE2L3
Identifier: Q9Y4A8
Protein name: Nuclear factor erythroid 2-related factor 3